bisphenol A
Acanthopagrus schlegelii, Comparative Toxicogenomics Database, MeSH C006780

Bisphenol A results in decreased expression of mRNA:
- GHR, GHR1, IGF1 (PMID 20467862)

Interactions in context:
- ESR1 protein inhibits the reaction [[bisphenol A co-treated with GH1 protein] results in increased activity of GHR1 protein] (PMID 20467862)
- ESR1 protein inhibits the reaction [[bisphenol A co-treated with GH1 protein] results in increased activity of GHR protein] (PMID 20467862)
- [bisphenol A co-treated with GH1 protein] results in increased activity of GHR1 protein (PMID 20467862)
- [bisphenol A co-treated with GH1 protein] results in increased activity of GHR protein (PMID 20467862)
